Text mining of the figure suggests these Homo sapiens genes: CGAS, TBK1, IRF3, IL1B, APAF1

Caption: The modulation of cGAS‒STING signaling on the caspase family. The cGAS‒STING signaling pathway modulates the caspase family in terms of apoptosis directly and indirectly. Caspase-4 and caspase-11 can be activated by cGAS. Activation of caspase-4 and caspase-11 leads to caspase-1 activation, which accomplishes the processing of IL-1β and IL-18. IL-1β and IL-18 stimulate caspase-3 and caspase-7 to initiate apoptosis. cGAS can also directly affect caspase-3 and caspase-7 to induce apoptosis. Both STING and IRF3 stimulate the activation of caspase-9 and downstream executioners caspase-3 and caspase-7 to initiate apoptosis.
Paper: The crosstalk between the caspase family and the cGAS‒STING signaling pathway. Yongai Xiong, et al. J Mol Cell Biol. 2021 Oct;13(10):739-747. PMC8718194, F2
Pathway figure: Crosstalk between the caspase family and the cGAS‒STING signaling pathway
